Kinetic measurements of one enzymatic reaction
Homo sapiens: acetyl-CoA C-acetyltransferase (EC 2.3.1.9), ACAT1 (P24752). Source: Crystallographic and kinetic studies of human mitochondrial acetoacetyl-CoA thiolase: the importance of potassium and chloride ions for its structure and function (PMID 17371050).
  reverse direction; tissue liver; activated by KCl; recombinant; pH 8.1, 25 °C; concentration(KCl) 0.04 M, Km(2-Methylacetoacetyl-CoA) 8e-06 ± 1e-06 M, kcat 61 ± 6 s^-1, concentration(unknown compound) 8.33e-05 mg/ml, concentration(Coenzyme A) 6e-05 M, concentration(2-Methylacetoacetyl-CoA) 5e-07 to 6e-05 M
  reverse direction; tissue liver; activated by NaCl; recombinant; pH 8.1, 25 °C; concentration(unknown compound) 0.000333 mg/ml, concentration(NaCl) 0.04 M, concentration(Coenzyme A) 6e-05 M, kcat 14 ± 3 s^-1, concentration(2-Methylacetoacetyl-CoA) 5e-07 to 6e-05 M, Km(2-Methylacetoacetyl-CoA) 8e-06 ± 1e-06 M

Reaction: Acetyl-CoA + Propanoyl-CoA <-> Coenzyme A + 2-Methylacetoacetyl-CoA (SABIO-RK)